BNC2: innate immunity interactions
Curated in InnateDB. Organism: Homo sapiens.

Complex of 4 interactors (physical association). anti tag coimmunoprecipitation, epithelial cell, embryonic kidney cell line, PMID 21903422